Data on one enzyme class from the literature (BRENDA) (part 2 of 2)

kcat:
- 0.00025 s-1 for 2-methylene-19-nor-(20S)-1,25-dihydroxyvitamin D3 (in 20 mM Tris (pH 7.5), at 37°C); Homo sapiens [Zhu 2010]
- 0.0008 s-1 for 1alpha,25-dihydroxyvitamin D3 (mutant enzyme I500L, in 100 mM Tris-HCl, pH 7.4, temperature not specified in the publication); Rattus norvegicus [Hamamoto 2006]
- 0.0017 s-1 for 2-methylene-19-nor-(20R)-1,25-dihydroxyvitamin D3 (in 20 mM Tris (pH 7.5), at 37°C); Homo sapiens [Zhu 2010]
- 0.002 s-1 for 1alpha,25-dihydroxyvitamin D3 (in 20 mM Tris (pH 7.5), at 37°C); Homo sapiens [Zhu 2010]
- 0.002 s-1 for 1alpha,25-dihydroxyvitamin D3 (mutant enzyme I500F, in 100 mM Tris-HCl, pH 7.4, temperature not specified in the publication); Rattus norvegicus [Hamamoto 2006]
- 0.002 s-1 for 1alpha,25-dihydroxyvitamin D3 (mutant enzyme I500T, in 100 mM Tris-HCl, pH 7.4, temperature not specified in the publication); Rattus norvegicus [Hamamoto 2006]
- 0.002 s-1 for 25-hydroxyvitamin D3 (in 20 mM Tris (pH 7.5), at 37°C); Homo sapiens [Zhu 2010]
- 0.0035 s-1 for 1alpha,25-dihydroxyvitamin D3 (mutant enzyme T416M, in 100 mM Tris-HCl, pH 7.4, temperature not specified in the publication); Rattus norvegicus [Hamamoto 2006]
- 0.004 s-1 for 1alpha,25-dihydroxyvitamin D3 (mutant enzyme T416A, in 100 mM Tris-HCl, pH 7.4, temperature not specified in the publication); Rattus norvegicus [Hamamoto 2006]
- 0.004 s-1 for 1alpha,25-dihydroxyvitamin D3 (wild type enzyme, in 100 mM Tris-HCl, pH 7.4, temperature not specified in the publication); Rattus norvegicus [Hamamoto 2006]
- 0.005 s-1 for 1alpha,25-dihydroxyvitamin D3 (mutant enzyme T416S, in 100 mM Tris-HCl, pH 7.4, temperature not specified in the publication); Rattus norvegicus [Hamamoto 2006]
- 0.007 s-1 for 1alpha,25-dihydroxyvitamin D3 (wild type enzyme, in 100 mM Tris-HCl, pH 7.4, temperature not specified in the publication); Homo sapiens [Hamamoto 2006]
- 0.012 s-1 for 1alpha,25-dihydroxyvitamin D3 (mutant enzyme T416V, in 100 mM Tris-HCl, pH 7.4, temperature not specified in the publication); Rattus norvegicus [Hamamoto 2006]

kcat/KM:
- 1.7 mM-1 s-1 for 1alpha,25-dihydroxyvitamin D3 (mutant enzyme I500F, in 100 mM Tris-HCl, pH 7.4, temperature not specified in the publication); Rattus norvegicus [Hamamoto 2006]
- 1.8 mM-1 s-1 for 2-methylene-19-nor-(20S)-1,25-dihydroxyvitamin D3 (in 20 mM Tris (pH 7.5), at 37°C); Homo sapiens [Zhu 2010]
- 10 mM-1 s-1 for 1alpha,25-dihydroxyvitamin D3 (in 20 mM Tris (pH 7.5), at 37°C); Homo sapiens [Zhu 2010]
- 11.8 mM-1 s-1 for 1alpha,25-dihydroxyvitamin D3 (mutant enzyme T416V, in 100 mM Tris-HCl, pH 7.4, temperature not specified in the publication); Rattus norvegicus [Hamamoto 2006]
- 15.3 mM-1 s-1 for 1alpha,25-dihydroxyvitamin D3 (mutant enzyme I500T, in 100 mM Tris-HCl, pH 7.4, temperature not specified in the publication); Rattus norvegicus [Hamamoto 2006]
- 2.8 mM-1 s-1 for 1alpha,25-dihydroxyvitamin D3 (mutant enzyme I500L, in 100 mM Tris-HCl, pH 7.4, temperature not specified in the publication); Rattus norvegicus [Hamamoto 2006]
- 20 mM-1 s-1 for 1alpha,25-dihydroxyvitamin D3 (mutant enzyme T416A, in 100 mM Tris-HCl, pH 7.4, temperature not specified in the publication); Rattus norvegicus [Hamamoto 2006]
- 20 mM-1 s-1 for 1alpha,25-dihydroxyvitamin D3 (wild type enzyme, in 100 mM Tris-HCl, pH 7.4, temperature not specified in the publication); Homo sapiens [Hamamoto 2006]
- 23.3 mM-1 s-1 for 1alpha,25-dihydroxyvitamin D3 (mutant enzyme T416S, in 100 mM Tris-HCl, pH 7.4, temperature not specified in the publication); Rattus norvegicus [Hamamoto 2006]
- 23.3 mM-1 s-1 for 1alpha,25-dihydroxyvitamin D3 (wild type enzyme, in 100 mM Tris-HCl, pH 7.4, temperature not specified in the publication); Rattus norvegicus [Hamamoto 2006]
- 4.9 mM-1 s-1 for 2-methylene-19-nor-(20R)-1,25-dihydroxyvitamin D3 (in 20 mM Tris (pH 7.5), at 37°C); Homo sapiens [Zhu 2010]
- 5.3 mM-1 s-1 for 1alpha,25-dihydroxyvitamin D3 (mutant enzyme T416M, in 100 mM Tris-HCl, pH 7.4, temperature not specified in the publication); Rattus norvegicus [Hamamoto 2006]
- 6.1 mM-1 s-1 for 25-hydroxyvitamin D3 (in 20 mM Tris (pH 7.5), at 37°C); Homo sapiens [Zhu 2010]

Function:
- evaluation of the 3,5-dimethoxy and 3,4,5-trimethoxy derivatives of imidazole styrylbenzamide in chronic lymphocytic leukemia cells reveals that co-treatment of 1alpha,25-dihydroxyvitamin D3 plus inhibitor coordinately upregulates GADD45alpha and CDKN1A; Homo sapiens [Ferla 2014b]
- malfunction (mutations of the CYP24A1 gene encoding the 24-hydroxylase that inactivates metabolites of vitamin D can cause hypercalcemia in infants and adults, phenotypes, overview. A young adult with a CYP24A1 mutation L409S shows bilateral nephrolithiasis and hypercalcemia in the setting of excessive vitamin D intake); Homo sapiens [Mugg 2015]
- malfunction (natural inactivating mutations of CYP24A1 cause the genetic disease idiopathic infantile hypercalcemia); Rattus norvegicus [Jones 2012]
- malfunction (the Cyp24a1 knockout mouse is consistent with a catabolic role for CYP24A1, because it shows poor viability, 50% of homozygous mice die before weaning, showing hypercalcemia and signs of renal calcification. Isolated cultured keratinocytes from Cyp24a1-deficient mice fail to synthesize calcitroic acid); Mus musculus [Prosser 2004]
- metabolism (CYP24A1 proceeds mainly through the C-24 oxidation pathway, resulting in its conversion into a side-chain cleaved inactive water-soluble metabolite, calcitroic acid. Isolation and identification of 3-epi-calcitroic acid as the final inactive metabolite of 3-epi-1alpha,25(OH)2D3 produced by rat CYP24A1. The amount of 3-epi-calcitroic acid produced from 3-epi-1alpha,25(OH)2D3 is threefold less than that of calcitroic acid, the analogous final inactive metabolite produced from 1alpha,25(OH)2D3, due to a slower oxidation reaction with the epimer. Molecular docking analysis using the crystal structure of rat CYP24A1 reveals that 3-epi-1alpha,25(OH)2D3, unlike 1alpha,25(OH)2D3, binds to CYP24A1 in an alternate configuration that destabilizes the formation of the enzyme-substrate complex sufficiently to slow the rate at which 3-epi-1alpha,25(OH)2D3 is inactivated by CYP24A1 through its metabolism into 3-epi-calcitroic acid. Metabolism of 1alpha,25(OH)2D3 into 3-epi-1alpha,25(OH)2D3 through the C-3 epimerization pathway, overview); Rattus norvegicus [Rhieu 2013]
- metabolism (P450cc24 is a multicatalytic enzyme catalyzing most, if not all, of the reactions in the C-24/C-23 pathway of 25-hydroxyvitamin D3 (calcidiol) metabolism); Homo sapiens [Beckman 1996]
- physiological function (CYP24A1 can activate and inactivate vitamin D prodrugs in skin and other target cells in vitro); Mus musculus, Homo sapiens [Masuda 2006]
- physiological function (CYP24A1 has a crucial role in vitamin D inactivation in vivo); Mus musculus, Homo sapiens [Prosser 2004]
- physiological function (CYP24A1 is a multicatalytic enzyme that sequentially oxidizes the side chain of 1alpha,25-dihydroxyvitamin D3, leading to loss of its hormonal activity. 3-Epi-1alpha,25-dihydroxyvitamin D3 (3-epi-1alpha,25(OH)2D3), a natural metabolite of 1alpha,25-dihydroxyvitamin D3 (1alpha,25(OH)2D3), exhibits potent vitamin D receptor-mediated actions such as inhibition of keratinocyte growth or suppression of parathyroid hormone secretion); Rattus norvegicus [Rhieu 2013]
- physiological function (CYP24A1 is the multicatalytic cytochrome P450 responsible for the catabolism of vitamin D via the C23- and C24-oxidation pathways. CYP24A1 is a membrane-bound hemoprotein which utilizes the electrons from NADPH via a transport chain comprising adrenodoxin and adrenodoxin reductase. Inactivation of 1,25(OH)2D3 by CYP24A1 via the C24-oxidation pathway); Rattus norvegicus [Tieu 2014]
- physiological function (CYP24A1 is the multicatalytic cytochrome P450 responsible for the catabolism of vitamin D via the C23- and C24-oxidation pathways. CYP24A1 is a membrane-bound hemoprotein which utilizes the electrons from NADPH via a transport chain comprising adrenodoxin and adrenodoxin reductase. Inactivation of 1,25(OH)2D3 by CYP24A1 via the C24-oxidation pathway, overview); Homo sapiens [Tieu 2014]
- physiological function (upregulated gene expression of CYP24A1 leads to a misbalance of vitamin D metabolites in clear cell renal cell carcinomas and thus contributing to its pathogenesis); Homo sapiens [Urbschat 2013]

Expression:
- down-regulated (the enzymatic activity of intestinal 24-hydroxylase is significantly lower in renal failure rats compared to control sham operated rats); Rattus norvegicus [Patel 1994]
- up-regulated (CYP24A1 is transcriptionally induced in vitamin D target cells by the action of 1alpha,25-dihydroxyvitamin D3); Mus musculus, Homo sapiens [Prosser 2004]
- up-regulated (enzyme expression is upregulated in cancer cells); Homo sapiens [Luo 2013]
- up-regulated (intraperitoneal injection of 1,25-dihydroxyvitamin D3 induces dose- and time-dependent increases in both 24-OHase mRNA abundance and enzyme activity in mouse kidney reaching a maximum between 4-8 h, after which it decreases and then maintains a steady value between 18-72 h. Similarly, 1,25-dihydroxyvitamin D3-induced increases in both 24-OHase mRNA and activity are apparent in the duodenum. Although 1,25-dihydroxyvitamin D3 markedly the amount of 24-OHase mRNA in skin between 4 and 6 h, enzyme activity is not detected in this tissue. Pretreatment of mice with cycloheximide (0.4mg/g) potentiates the increase in 24-OHase mRNA abundance but blocks the increase in 24-OHase activity, induced by 1,25-dihydroxyvitamin D3 in kidney and duodenum); Mus musculus [Akeno 1997]
- up-regulated (methyltransferase inhibitor 5-aza-2'-deoxycytidine treatment results in an over 50fold induction of CYP24A1 mRNA expression in Coga1A and HT-29 cells. In colon cancer cells, CYP24A1 gene expression is inducible by methyltransferase and some histone deacetylase inhibitors in a cell line-dependent manner); Homo sapiens [Hoebaus 2013]
- up-regulated (replacement of calcitriol (3 ng per day) significantly increases 24-hydroxylase activity by 17% in rats with renal failure, although the activity remains 15% lower than the controls); Rattus norvegicus [Patel 1994]
- up-regulated (the enzyme is upregulated in tumor cells compared with normal tissue); Homo sapiens [Urbschat 2013]
- up-regulated (the vitamin D receptor bound to 1alpha,25(OH)2D3 induces expression of mitochondrial cytochrome P450 24A1); Rattus norvegicus [Rhieu 2013]

Localisation:
- membrane (CYP24A1 is a membrane-bound hemoprotein); Homo sapiens, Rattus norvegicus [Tieu 2014]
- mitochondrion; Rattus norvegicus, Mus musculus, Homo sapiens [Danan 1982, Prosser 2004, Kaufmann 2011, Luo 2013, Tieu 2014, Rhieu 2013, Mugg 2015]

Source tissue:
- bone; Mus musculus [Akeno 1997]
- Caco-2/AQ cell; Homo sapiens [Hoebaus 2013]
- COGA-13 cell; Homo sapiens [Hoebaus 2013]
- COGA-1A cell; Homo sapiens [Hoebaus 2013]
- colon; Mus musculus [Akeno 1997]
- colonic cancer cell; Homo sapiens [Hoebaus 2013]
- duodenum; Mus musculus [Akeno 1997]
- endoderm; Rattus norvegicus [Danan 1982]
- heart; Mus musculus [Akeno 1997]
- HPK1A-ras cell; Homo sapiens [Masuda 2006]
- HT-29 cell; Homo sapiens [Hoebaus 2013]
- ileum; Mus musculus [Akeno 1997]
- intestine (highest mRNA expression); Mus musculus [Akeno 1997]
- intestine (primarily); Homo sapiens [Mugg 2015]
- jejunum; Mus musculus [Akeno 1997]
- keratinocyte; Mus musculus [Masuda 2006]
- keratinocyte (neonatal foreskin keratinocyte); Homo sapiens [Astecker 2004]
- kidney; Mus musculus, Rattus norvegicus, Homo sapiens [Tenenhouse 1987, Patel 1994, Urbschat 2013, Jones 2012, Rhieu 2013]
- kidney (highest activity in kidney); Homo sapiens [Luo 2013]
- kidney (highest mRNA expression); Mus musculus [Akeno 1997]
- kidney (primarily); Homo sapiens [Mugg 2015]
- kidney (the enzyme is absent from the liver and osteoclasts); Mus musculus, Homo sapiens [Prosser 2004]
- leukocyte; Homo sapiens [Mugg 2015]
- lung; Mus musculus [Akeno 1997]
- pancreas; Mus musculus [Akeno 1997]
- renal cell carcinoma cell; Homo sapiens [Urbschat 2013]
- skin; Mus musculus [Akeno 1997]
- spleen; Mus musculus [Akeno 1997]
- testis; Mus musculus [Akeno 1997]
- thymus; Mus musculus [Akeno 1997]
- yolk sac (the enzyme is detected in the yolk sac as early as day 12 in the embryonic period and until the end of gestation); Rattus norvegicus [Danan 1982]

Variants:
- development of truncated expression constructs for rat DELTA51CYP24A1. Adrenodoxin binding enhances the stability of the enzyme-substrate complex, despite lowering the ligand binding affinity of the free enzyme for calcitriol over 9fold. Truncation of CYP24A1's flexible N-terminus (DELTA51) improves the enzyme's ability to recruit substrate, without altering adrenodoxin's ability to stabilize the ligand-bound form; Rattus norvegicus [Hartfield 2013]
- genotyping and phenotypes of diverse mutants of CYP24A1, overview; Homo sapiens [Mugg 2015]
- reconstitution of the metabolism of 1,25-dihydroxyvitamin D3 [1,25(OH)2D3] and the intermediates of the C24-oxidation pathway in a phospholipid-vesicle system. Changes to the phospholipid concentration do not affect the kinetic parameters for the metabolism of 1,25(OH)2D3 by CYP24A1, indicating that it is the concentration of substrates in the membrane phase that determines their rate of metabolism; Homo sapiens [Tieu 2014]
- A326G (the mutant converts 1alpha-hydroxyvitamin-D3 into 1alpha,25-dihydroxyvitamin-D3-26,23-lactone); Homo sapiens [Kaufmann 2011]
- A326G (the mutation converts human CYP24A1 from 25-hydroxyvitamin-D3 24-hydroxylase into 25-hydroxyvitamin-D3 23-hydroxylase, generating 1alpha,25-dihydroxyvitamin D3-26,23-lactone); Homo sapiens [Prosser 2007]
- E143del (naturally occuring mutation); Homo sapiens [Mugg 2015]
- E147del (naturally occuring mutation); Homo sapiens [Mugg 2015]
- E149del (naturally occuring mutation); Homo sapiens [Mugg 2015]
- E151X (naturally occuring mutation); Homo sapiens [Mugg 2015]
- E322K (naturally occuring mutation); Homo sapiens [Mugg 2015]
- I500F (the mutant shows quite a different metabolism of 1alpha,25-dihydroxyvitamin D3 from both human and rat CYP24A1); Rattus norvegicus [Hamamoto 2006]
- I500L (the mutant also shows the C-23 oxidation pathway); Rattus norvegicus [Hamamoto 2006]
- I500T (the mutant also shows the C-23 oxidation pathway); Rattus norvegicus [Hamamoto 2006]
- I500V (the mutant also shows the C-23 oxidation pathway); Rattus norvegicus [Hamamoto 2006]
- L409S (naturally occuring missense mutation, found on only one allele, no other mutation is found in exons or in at least 30 bp of each intron/exon junction. ThecL409S mutant has about 32% of wild-type 24-hydroxylase activity); Homo sapiens [Mugg 2015]
- R159Q (naturally occuring mutation); Homo sapiens [Mugg 2015]
- R396W (naturally occuring mutation); Homo sapiens [Mugg 2015]
- S57D (site-directed mutagenesis); Rattus norvegicus [Hartfield 2013]
- T416A (the metabolic pattern by the mutant remains rat CYP24A1wild type); Rattus norvegicus [Hamamoto 2006]
- T416F (the mutant has reaction specificity similar to human CYP24A1 by also showing the C-23 oxidation pathway); Rattus norvegicus [Hamamoto 2006]
- T416I (the mutant has reaction specificity similar to human CYP24A1 by also showing the C-23 oxidation pathway); Rattus norvegicus [Hamamoto 2006]
- T416M (the mutant also shows the C-23 oxidation pathway); Rattus norvegicus [Hamamoto 2006]
- T416S (the metabolic pattern by the mutant remains rat CYP24A1wild type); Rattus norvegicus [Hamamoto 2006]
- T416V (the mutant has reaction specificity similar to human CYP24A1 by also showing the C-23 oxidation pathway); Rattus norvegicus [Hamamoto 2006]
- V391L (the mutation converts the enzyme from a catabolic 1alpha,25-dihydroxyvitamin-D3-24-hydroxylase into an anabolic 1alpha-hydroxyvitamin-D3-25-hydroxylase. The mutant enzyme retains its basal ability to catabolize 1alpha,25-dihydroxyvitamin D3 via C24 hydroxylation); Homo sapiens [Kaufmann 2011]
- V391L/A326G (the mutant enzyme continues to form 1alpha,25-dihydroxyvitamin D3 from 1alpha-hydroxyvitamin-D3, but this initial product is diverted via the C23 hydroxylation pathway into 1alpha,25-dihydroxyvitamin-D3-26,23-lactone); Homo sapiens [Kaufmann 2011]
- W210R (naturally occuring mutation); Homo sapiens [Mugg 2015]
- W268X (naturally occuring mutation); Homo sapiens [Mugg 2015]

Subunits:
- x * 55000, about, SDS-PAGE; Homo sapiens [Tieu 2014]
- x * 55000, about, recombinant His6-tagged enzyme, SDS-PAGE; Rattus norvegicus [Hartfield 2013]

Molecular weight:
- 55000 Da (SDS-PAGE); Homo sapiens [Beckman 1996]
- 55000 Da (about 55000 Da, SDS-PAGE); Homo sapiens [Zhu 2010]
- 55000 Da (x * 55000, about, SDS-PAGE); Homo sapiens [Tieu 2014]
- 55000 Da (x * 55000, about, recombinant His6-tagged enzyme, SDS-PAGE); Rattus norvegicus [Hartfield 2013]
- 55450 Da (mature enzyme, calculated from amino acid sequence); Mus musculus [Akeno 1997]
- 59500 Da (calculated from amino acid sequence); Mus musculus [Akeno 1997]

pH optimum:
- 7.5 (assay at); Homo sapiens [Ferla 2014a, Tieu 2014]

Temperature optimum:
- 37 °C (assay at); Homo sapiens [Ferla 2014a, Tieu 2014]

Cloning:
- expressed in chinese hamster lung fibroblast cells (V79-4 cells); Homo sapiens [Kaufmann 2011]
- expressed in Escherichia coli; Homo sapiens, Rattus norvegicus [Sakaki 2005]
- expressed in Escherichia coli BL21-Gold(DE3) and Rosetta 2(DE3) cells; Homo sapiens [Zhu 2010]
- expressed in Escherichia coli JM109 cells; Homo sapiens, Rattus norvegicus [Kusudo 2004, Sawada 2004]
- expressed in Sf21 insect cells using the previously cloned cDNA in baculovirus (AcNPV-P450cc24), solubilized mitochondrial protein from Sf21 cells infected with recombinant virus AcNPV-P450cc24 cDNA express 24-hydroxylase activity when reconstituted with bovine adrenodoxin, adrenodoxin reductase, and NADPH; Homo sapiens [Beckman 1996]
- expressed in V79-CYP24 or OK (CCL-1840) cells; Homo sapiens [Prosser 2007]
- gene CYP24A1, cloned from leukocyte DNA, DNA and amino acid sequence determination and analysis, expression analysis by RT-PCR, recombinant expression of wild-type and mutant CYP24A1 cDNAs in JEG-3 cells. The mammalian two-hybrid assay system consisting of the retinoid-X receptor and vitamin D receptor in JEG-3 cells is used as a simple, sensitive, quantitative assay of enzyme activity; Homo sapiens [Mugg 2015]
- gene CYP24A1, functional recombinant His-tagged enzyme expression in Escherichia coli membranes; Homo sapiens [Tieu 2014]
- gene CYP24A1, overexpression of N-terminally maltose-binding-protein fused enzyme in Escherichia coli; Homo sapiens [Ferla 2014a]
- gene CYP24A1, recombinant expression of N-terminally His6-tagged wild-type and mutant enzymes in Escherichia coli strain DH5alpha F'IQ; Rattus norvegicus [Hartfield 2013]
- mutant enzymes are expressed in Escherichia coli BL21(DE3) cells; Rattus norvegicus [Hamamoto 2006]

Purification:
- recombinant active His-tagged enzyme from Escherichia coli membranes by nickel affinity and hydrophobic interaction chromatography and dialysis, adrenodoxin-affinity chromatography is not successful; Homo sapiens [Tieu 2014]
- recombinant N-terminally His6-tagged wild-type and mutant enzymes from Escherichia coli strain DH5alpha F'IQ by nickel affinity chromatography and gel filtration, copurification with added recombinant bovine adrenodoxin for enzyme-cofctor complex preparation; Rattus norvegicus [Hartfield 2013]
- recombinant N-terminally maltose-binding-protein fused enzyme from Escherichia coli by affinity chromatography to homogeneity; Homo sapiens [Ferla 2014a]
- Talon metal affinity column chromatography; Homo sapiens [Zhu 2010]

Application:
- medicine (elevated tumor CYP24A1 expression is associated with a poor prognosis); Homo sapiens [Luo 2013]

Enzyme: EC 1.14.15.16: vitamin D3 24-hydroxylase.
Names used:
- 1,25-(OH)2D3-24-hydroxylase; Rattus norvegicus [Danan 1982]
- 1,25-dihydroxyvitamin D3 24-hydroxylase; Rattus norvegicus, Homo sapiens [Danan 1982, Hoebaus 2013]
- 1alpha,25-dihydroxyvitamin D3 24-hydroxylase; Homo sapiens, Rattus norvegicus [Zhu 2010, Sakaki 2005]
- 24-hydroxylase; Mus musculus, Rattus norvegicus, Homo sapiens [Tenenhouse 1987, Patel 1994, Mugg 2015]
- 24-OHase; Mus musculus [Akeno 1997]
- 24OHase; Homo sapiens [Mugg 2015]
- 25-hydroxyvitamin D-24-hydroxylase; Mus musculus, Homo sapiens, Rattus norvegicus [Masuda 2006, Tenenhouse 1987, Jones 2012, Ferla 2014a, Ferla 2014b]
- 25-hydroxyvitamin D3-24-hydroxylase; Homo sapiens, Rattus norvegicus [Astecker 2004, Beckman 1996, Prosser 2007]
- 25-OH-D3-24-hydroxylase; Mus musculus, Homo sapiens [Prosser 2004]
- CYP24A1; Homo sapiens, Rattus norvegicus, Mus musculus [Astecker 2004, Kusudo 2004, Sawada 2004, Zhu 2010, Masuda 2006, Sakaki 2005, Hamamoto 2006, Prosser 2007, Prosser 2004, Kaufmann 2011, Urbschat 2013, Jones 2012, Luo 2013, Hoebaus 2013, Ferla 2014a, Tieu 2014, Rhieu 2013, Mugg 2015, Ferla 2014b, Hartfield 2013]
- cytochrome P450 24A1; Rattus norvegicus [Rhieu 2013]
- P450cc24; Homo sapiens [Beckman 1996]
- vitamin D 24-hydroxylase; Homo sapiens, Rattus norvegicus [Hamamoto 2006, Luo 2013]
- vitamin D-24-hydroxylase; Mus musculus [Akeno 1997]

References:
[Astecker 2004] Astecker, N.; Bobrovnikova, E.A.; Omdahl, J.L.; Gennaro, L.; Vouros, P.; Schuster, I.; Uskokovic, M.R.; Ishizuka, S.; Wang, G.; Reddy, G.S. C-25 hydroxylation of 1alpha,24(R)-dihydroxyvitamin D3 is catalyzed by 25-hydroxyvitamin D3-24-hydroxylase (CYP24A1): metabolism studies with human keratinocytes and rat recombinant CYP24A1 (2004), Arch. Biochem. Biophys., 431, 261-270.
[Kusudo 2004] Kusudo, T.; Sakaki, T.; Abe, D.; Fujishima, T.; Kittaka, A.; Takayama, H.; Hatakeyama, S.; Ohta, M.; Inouye, K. Metabolism of A-ring diastereomers of 1alpha,25-dihydroxyvitamin D3 by CYP24A1 (2004), Biochem. Biophys. Res. Commun., 321, 774-782.
[Beckman 1996] Beckman, M.J.; Tadikonda, P.; Werner, E.; Prahl, J.; Yamada, S.; DeLuca, H.F. Human 25-hydroxyvitamin D3-24-hydroxylase, a multicatalytic enzyme (1996), Biochemistry, 35, 8465-8472.
[Sawada 2004] Sawada, N.; Kusudo, T.; Sakaki, T.; Hatakeyama, S.; Hanada, M.; Abe, D.; Kamao, M.; Okano, T.; Ohta, M.; Inouye, K. Novel metabolism of 1 alpha,25-dihydroxyvitamin D3 with C24-C25 bond cleavage catalyzed by human CYP24A1 (2004), Biochemistry, 43, 4530-4537.
[Zhu 2010] Zhu, J.; Barycki, R.; Chiellini, G.; Deluca, H.F. Screening of selective inhibitors of 1alpha,25-dihydroxyvitamin D3 24-hydroxylase using recombinant human enzyme expressed in Escherichia coli (2010), Biochemistry, 49, 10403-10411.
[Masuda 2006] Masuda, S.; Strugnell, S.A.; Knutson, J.C.; St-Arnaud, R.; Jones, G. Evidence for the activation of 1alpha-hydroxyvitamin D2 by 25-hydroxyvitamin D-24-hydroxylase: Delineation of pathways involving 1alpha,24-dihydroxyvitamin D2 and 1alpha,25-dihydroxyvitamin D2 (2006), Biochim. Biophys. Acta, 1761, 221-234.
[Tenenhouse 1987] Tenenhouse, H.S.; Jones, G. Effect of the X-linked Hyp mutation and vitamin D status on induction of renal 25-hydroxyvitamin D3-24-hydroxylase (1987), Endocrinology, 120, 609-616.
[Akeno 1997] Akeno, N.; Saikatsu, S.; Kawane, T.; Horiuchi, N. Mouse vitamin D-24-hydroxylase: molecular cloning, tissue distribution, and transcriptional regulation by 1alpha,25-dihydroxyvitamin D3 (1997), Endocrinology, 138, 2233-2240.
[Sakaki 2005] Sakaki, T.; Kagawa, N.; Yamamoto, K.; Inouye, K. Metabolism of vitamin D3 by cytochromes P450 (2005), Front. Biosci., 10, 119-134.
[Danan 1982] Danan, J.L.; Delorme, A.C.; Mathieu, H. Presence of 25-hydroxyvitamin D3 and 1,25-dihydroxyvitamin D3 24-hydroxylase in vitamin D target cells of rat yolk sac (1982), J. Biol. Chem., 257, 10715-10721.
[Patel 1994] Patel, S.R.; Ke, H.Q.; Hsu, C.H. Effect of vitamin D metabolites on calcitriol degradative enzymes in renal failure (1994), Kidney Int., 45, 509-514.
[Hamamoto 2006] Hamamoto, H.; Kusudo, T.; Urushino, N.; Masuno, H.; Yamamoto, K.; Yamada, S.; Kamakura, M.; Ohta, M.; Inouye, K.; Sakaki, T. Structure-function analysis of vitamin D 24-hydroxylase (CYP24A1) by site-directed mutagenesis: amino acid residues responsible for species-based difference of CYP24A1 between humans and rats (2006), Mol. Pharmacol., 70, 120-128.
[Prosser 2007] Prosser, D.E.; Kaufmann, M.; OLeary, B.; Byford, V.; Jones, G. Single A326G mutation converts human CYP24A1 from 25-OH-D3-24-hydroxylase into -23-hydroxylase, generating 1alpha,25-(OH)2D3-26,23-lactone (2007), Proc. Natl. Acad. Sci. USA, 104, 12673-12678.
[Prosser 2004] Prosser, D.E.; Jones, G. Enzymes involved in the activation and inactivation of vitamin D (2004), Trends Biochem. Sci., 29, 664-673.
[Kaufmann 2011] Kaufmann, M.; Prosser, D.E.; Jones, G. Bioengineering anabolic vitamin D-25-hydroxylase activity into the human vitamin D catabolic enzyme, cytochrome P450 CYP24A1, by a V391L mutation (2011), J. Biol. Chem., 286, 28729-28737.
[Urbschat 2013] Urbschat, A.; Paulus, P.; von Quernheim, Q.F.; Brueck, P.; Badenhoop, K.; Zeuzem, S.; Ramos-Lopez, E. Vitamin D hydroxylases CYP2R1, CYP27B1 and CYP24A1 in renal cell carcinoma (2013), Eur. J. Clin. Invest., 43, 1282-1290.
[Jones 2012] Jones, G.; Prosser, D.E.; Kaufmann, M. 25-Hydroxyvitamin D-24-hydroxylase (CYP24A1): its important role in the degradation of vitamin D (2012), Arch. Biochem. Biophys., 523, 9-18.
[Luo 2013] Luo, W.; Hershberger, P.A.; Trump, D.L.; Johnson, C.S. 24-Hydroxylase in cancer: impact on vitamin D-based anticancer therapeutics (2013), J. Steroid Biochem. Mol. Biol., 136, 252-257.
[Hoebaus 2013] Hoebaus, J.; Fetahu, I.S.h.; Khorchide, M.; Manhardt, T.; Kallay, E. Epigenetic regulation of the 1,25-dihydroxyvitamin D3 24-hydroxylase (CYP24A1) in colon cancer cells (2013), J. Steroid Biochem. Mol. Biol., 136, 296-299.
[Ferla 2014a] Ferla, S.; Gomaa, M.S.; Brancale, A.; Zhu, J.; Ochalek, J.T.; DeLuca, H.F.; Simons, C. Novel styryl-indoles as small molecule inhibitors of 25-hydroxyvitamin D-24-hydroxylase (CYP24A1): Synthesis and biological evaluation (2014), Eur. J. Med. Chem., 87, 39-51.
[Tieu 2014] Tieu, E.W.; Tang, E.K.; Tuckey, R.C. Kinetic analysis of human CYP24A1 metabolism of vitamin D via the C24-oxidation pathway (2014), FEBS J., 281, 3280-3296.
[Rhieu 2013] Rhieu, S.Y.; Annalora, A.J.; Wang, G.; Flarakos, C.C.; Gathungu, R.M.; Vouros, P.; Sigueeiro, R.; Mourino, A.; Schuster, I.; Palmore, G.T.; Reddy, G.S. Metabolic stability of 3-epi-1alpha,25-dihydroxyvitamin D3 over 1alpha,25-dihydroxyvitamin D3: metabolism and molecular docking studies using rat CYP24A1 (2013), J. Cell. Biochem., 114, 2293-2305.
[Mugg 2015] Mugg, A.; Legeza, B.; Tee, M.K.; Damm, I.; Long, R.K.; Miller, W.L. Quantitation of CYP24A1 enzymatic activity with a simple two-hybrid system (2015), J. Clin. Endocrinol. Metab., 100, 684-688.
[Ferla 2014b] Ferla, S.; Aboraia, A.S.; Brancale, A.; Pepper, C.J.; Zhu, J.; Ochalek, J.T.; DeLuca, H.F.; Simons, C. Small-molecule inhibitors of 25-hydroxyvitamin D-24-hydroxylase (CYP24A1): synthesis and biological evaluation (2014), J. Med. Chem., 57, 7702-7715.
[Hartfield 2013] Hartfield, K.A.; Stout, C.D.; Annalora, A.J. The novel purification and biochemical characterization of a reversible CYP24A1:adrenodoxin complex (2013), J. Steroid Biochem. Mol. Biol., 136, 47-53.